Reaction: H2O + Tryptamine 5'-guanosine phosphoramidate <-> GMP + Tryptamine (SABIO-RK)
MetaNetX Reaction: MNXR131398

Escherichia coli: Hydrolases (EC 3), hinT (P0ACE7). Source: Phosphoramidate pronucleotides: a comparison of the phosphoramidase substrate specificity of human and Escherichia coli histidine triad nucleotide binding proteins (PMID 17217311).
  H2O + Tryptamine 5'-guanosine phosphoramidate => Tryptamine + GMP; rate law Michaelis-Menten; recombinant; pH 7.2, 25 °C; kcat 4 ± 0.4 s^-1, Km(Tryptamine 5'-guanosine phosphoramidate) 6e-06 ± 1e-06 M, concentration(Tryptamine 5'-guanosine phosphoramidate) 5e-09 to 5e-05 M, kcat/Km(Tryptamine 5'-guanosine phosphoramidate) 7e+05 ± 2e+05 M^-1 s^-1
Homo sapiens: Hydrolases (EC 3), HINT1 (P49773). Source: Phosphoramidate pronucleotides: a comparison of the phosphoramidase substrate specificity of human and Escherichia coli histidine triad nucleotide binding proteins (PMID 17217311).
  H2O + Tryptamine 5'-guanosine phosphoramidate => Tryptamine + GMP; tissue CEM cell; rate law Michaelis-Menten; recombinant; pH 7.2, 25 °C; kcat 2.3 ± 0.07 s^-1, kcat/Km(Tryptamine 5'-guanosine phosphoramidate) 1.1e+07 ± 1e+06 M^-1 s^-1, concentration(Tryptamine 5'-guanosine phosphoramidate) 5e-09 to 2e-06 M, Km(Tryptamine 5'-guanosine phosphoramidate) 2.1e-07 ± 2e-08 M
Homo sapiens: Hydrolases (EC 3), HINT3 (Q9NQE9). Source: Evidence that human histidine triad nucleotide binding protein 3 (Hint3) is a distinct branch of the histidine triad (HIT) superfamily (PMID 17870088).
  H2O + Tryptamine 5'-guanosine phosphoramidate => Tryptamine + GMP; rate law Michaelis-Menten; recombinant; pH 7.2, 25 °C; concentration(Tryptamine 5'-guanosine phosphoramidate) 1e-05 to 5e-05 M, kcat/Km(Tryptamine 5'-guanosine phosphoramidate) 1.1e+04 ± 1000 M^-1 s^-1, kcat 0.31 ± 0.01 s^-1, Km(Tryptamine 5'-guanosine phosphoramidate) 2.8e-05 ± 2e-06 M
  Tryptamine 5'-guanosine phosphoramidate + H2O => GMP + Tryptamine; rate law Michaelis-Menten; recombinant; pH 7.2, 25 °C; kcat 0.59 ± 0.01 s^-1, kcat/Km(Tryptamine 5'-guanosine phosphoramidate) 2e+04 ± 2000 M^-1 s^-1, concentration(Tryptamine 5'-guanosine phosphoramidate) 1e-05 to 5e-05 M, Km(Tryptamine 5'-guanosine phosphoramidate) 2.9e-05 ± 2e-06 M